MNXR106067: Resistance-Nodulation-Cell Division (RND)

Reaction: hydrogencarbonate [side 1] + 2,4-dinitrophenyl-S-glutathione [side 1] + taurolithocholate [side 2] = hydrogencarbonate [side 2] + 2,4-dinitrophenyl-S-glutathione [side 2] + taurolithocholate [side 1]
Mass and charge balanced. Transport between compartments.
Compounds:
- hydrogencarbonate (MNXM1094693; chebi:17544), CHO3, charge -1, SMILES [H]OC(=O)[O-]
- 2,4-dinitrophenyl-S-glutathione (MNXM1101886; chebi:133977), C16H18N5O10S, charge -1, SMILES [NH3+][C@@H](CCC(=O)N[C@@H](CSC1=C([N+](=O)[O-])C=C([N+](=O)[O-])C=C1)C(=O)NCC(=O)[O-])C(=O)[O-]
- taurolithocholate (MNXM731413; chebi:17179), C26H44NO5S, charge -1, SMILES C[C@H](CCC(=O)NCCS(=O)(=O)[O-])[C@H]1CC[C@H]2[C@@H]3CC[C@@H]4C[C@H](O)CC[C@]4(C)[C@H]3CC[C@]12C
EC numbers: 2.A.60.1.14

The same reaction in each source database:
- BiGG r2170 (Resistance-Nodulation-Cell Division (RND)): Bicarbonate [extracellular] + Taurolithocholate [cytosol] + S-glutathionyl-2-4-dinitrobenzene [extracellular] = Bicarbonate [cytosol] + Taurolithocholate [extracellular] + S-glutathionyl-2-4-dinitrobenzene [cytosol]
- VMH r2170: Bicarbonate [cytosol] + taurolithocholate [extracellular] + 1-(S-Glutathionyl)-2,4-Dinitrobenzene [cytosol] => Bicarbonate [extracellular] + taurolithocholate [cytosol] + 1-(S-Glutathionyl)-2,4-Dinitrobenzene [extracellular]
